3-chloro-4-(4-((2-(3-pyridyl)pyrrolidin-1-yl)methyl)phenoxy)benzamide
Homo sapiens, Comparative Toxicogenomics Database, MeSH C570402

3-chloro-4-(4-((2-(3-pyridyl)pyrrolidin-1-yl)methyl)phenoxy)benzamide binds to protein:
- OPRK1 (PMID 21958337)
